# Veratridine
KEGG compound C06544

Properties:
Formula: C36H51NO11
Exact mass: 673.3462
Mol weight: 673.79

Classification:
Phytochemical compounds > Alkaloids > Alkaloids derived by amination reactions > Steroid alkaloids
Natural toxins > Phytotoxins > Alkaloids > Steroid alkaloids

Cross-references:
CAS: 71-62-5
PubChem: 8774
KNApSAcK: C00029202
NIKKAJI: J192.548B
